Pathway figure: An E-cadherin–mediated Hippo signaling pathway
Paper: E-cadherin mediates contact inhibition of proliferation through Hippo signaling-pathway components. Nam-Gyun Kim, et al. Proc Natl Acad Sci U S A. 2011 Jul 19;108(29):11930-11935. PMC3141988, Fig. 6
Candidate Homo sapiens genes, from OCR of the figure and alias matching: CDH1, MST1, LATS1, LATS2

Caption: A model for an E-cadherin–mediated Hippo signaling pathway. Homophilic binding of E-cadherin between two cells stimulates the Hippo signaling pathway, which control proliferation by inhibiting the activity of YAP in the nucleus. Broken arrows indicate steps unresolved by the present study (see for more details).
